Organism: Homo sapiens

Receptors in cell-cell communication lists:
VDR (Vitamin D3 receptor): listed by MetaLinksDB; metabolite binding; score 929; metabolite inhibition

Ligand: Calcipotriol